Pkn1 (protein kinase N1)
Rattus norvegicus, PhosphoSitePlus kinase-substrate dataset

Notation: residue and position, then seven residues on each side, with modifiable residues in lower case

Substrates (2):
- Pkn1 (protein kinase N1): S577 PAGLPSTsCsLSSPT (in vitro); T504 FSKQQGQtFQRARQM (in vitro); T64 ENLRRATtDLGRSLA in HR1 (in vitro); S377 GLYNRSGsLSGRSSL (in vitro); S579 GLPSTsCsLSSPTHE (in vitro); S534 PNAVATGsFSPNASP (in vitro); T778 GYGDRtStFCGTPEF in Pkinase (in vitro); S612 LCSPLRKsPLTLEDF (in vitro)
- Ppp1r14a (protein phosphatase 1, regulatory (inhibitor) subunit 14A): T38 QKRHARVtVkYDRRE in PP1_inhibitor (in vitro)
